beta-D-GalNAc-(1->3)-alpha-L-Rha-(1->4)-alpha-D-Glc-(1->4)-beta-D-Gal-(1->3)-GalNAc-PP-Und (cpd47291) in ModelSEED biochemistry

formula C89H146N2O31P2, charge -2, mass 1802.075; SMILES CC(=O)N[C@H]1[C@H](O[C@@H]2[C@@H](O)[C@H](C)O[C@@H](O[C@H]3[C@H](O)[C@@H](O)[C@@H](O[C@@H]4[C@H](O)[C@@H](O)[C@H](O[C@H]5[C@@H](O)[C@@H](CO)O[C@H](OP(=O)([O-])OP(=O)([O-])OC/C=C(/C)CC/C=C(/C)CC/C=C(/C)CC/C=C(/C)CC/C=C(/C)CC/C=C(/C)CC/C=C(/C)CC/C=C(/C)CC/C=C(\C)CC/C=C(\C)CCC=C(C)C)[C@@H]5NC(C)=O)O[C@@H]4CO)O[C@@H]3CO)[C@@H]2O)O[C@H](CO)[C@H](O)[C@@H]1O; InChIKey PYVRZYFAQIGCFZ-KKYFIQCHSA-L

Synonyms: N-acetyl-beta-D-galactosaminyl-(1->3)-alpha-L-rhamnosyl-(1->4)-alpha-D-glucosyl-[1->4]-beta-D-galactosyl-[1->3]-N-acetyl-alpha-D-galactosamine-diphospho-ditrans,octacis-undecaprenol

MetaCyc CPD-24107

Formed in:
- H+ [outside] + beta-D-GalNAc-(1->3)-alpha-L-Rha-(1->4)-alpha-D-Glc-(1->4)-beta-D-Gal-(1->3)-GalNAc-PP-Und [inside] <=> H+ [inside] + beta-D-GalNAc-(1->3)-alpha-L-Rha-(1->4)-alpha-D-Glc-(1->4)-beta-D-Gal-(1->3)-GalNAc-PP-Und [outside] (rxn59338)
- UDP-GalNAc + alpha-L-Rha-(1->4)-alpha-D-Glc-(1->4)-beta-D-Gal-(1->3)-GalNAc-PP-Und <=> UDP + H+ + beta-D-GalNAc-(1->3)-alpha-L-Rha-(1->4)-alpha-D-Glc-(1->4)-beta-D-Gal-(1->3)-GalNAc-PP-Und (rxn59855)
Consumed in:
- 2 beta-D-GalNAc-(1->3)-alpha-L-Rha-(1->4)-alpha-D-Glc-(1->4)-beta-D-Gal-(1->3)-GalNAc-PP-Und <=> H+ + Bactoprenyl diphosphate + Escherichia coli serotype O:117 O antigen (rxn60626)